N-acetyl-4-benzoquinoneimine
Rattus norvegicus, Comparative Toxicogenomics Database, MeSH C028473

N-acetyl-4-benzoquinoneimine results in increased secretion of protein:
- Tac1 (PMID 20720158)

N-acetyl-4-benzoquinoneimine results in increased activity of protein:
- Trpa1 (PMID 20720158)

N-acetyl-4-benzoquinoneimine results in decreased activity of protein:
- Txnrd1 (PMID 24661219)

Interactions in context:
- CYP2E1 results in increased chemical synthesis of N-acetyl-4-benzoquinoneimine (PMID 20566340)
- GSTP1 protein results in increased metabolism of N-acetyl-4-benzoquinoneimine (PMID 24185126)
- Glutathione inhibits the reaction [N-acetyl-4-benzoquinoneimine results in decreased activity of TXNRD1 protein] (PMID 24661219)
